Deuterium incorporation in mannose of N-glycans from glucose via MPI-dependent pathway
The Metabolic Origins of Mannose in Glycoproteins. Mie Ichikawa, et al. J Biol Chem. 2014 Mar 7;289(10):6751-6761. PMC3945336, F2
